Activation, caspases leads to Increase, Cell injury/death
Key event relationship 3840, AOP-Wiki
Upstream event: Activation, caspases
Downstream event: Increase, Cell injury/death

Part of:
- ROS formation leading to growth inhibition modulated by the Keap1–Nrf2 antioxidant response (AOP 647)